Subunit: COMMD9
Organism: Homo sapiens

Complexes listed under this subunit:
COMMD9 x6 [PDB; PDB:6bp6, PDB:4nkn, PDB:4oe9]